Pathway: glycerophospholipid metabolism
Organism: Salmonella dublin (strain CT_02021853)

Class: Membrane lipid metabolism

Member: Glycerol-3-phosphate dehydrogenase [NAD(P)+], gene gpsA (SeD_A4086), UniProt B5FLH8, EC 1.1.1.94
  dihydroxyacetone phosphate + NADH + H(+) => sn-glycerol 3-phosphate + NAD(+) [RHEA:11092]
  dihydroxyacetone phosphate + NADPH + H(+) => sn-glycerol 3-phosphate + NADP(+) [RHEA:11096]
  Location: Cytoplasm
  Evidence for the pathway: by sequence model
